PGM2 (SGD:S000004711)
Organism: Saccharomyces cerevisiae S288C
Type: Gene Ontology causal activity model

Annotated activities:
- PGM2 acts in UDP-alpha-D-glucose metabolic process [PMID 9252577]
- PGM2 acts in intracellular monoatomic cation homeostasis [PMID 15164360]
- PGM2 acts in galactose catabolic process [PMID 8119301]
- PGM2 acts in glycogen biosynthetic process [PMID 9252577]
- PGM2 acts in glucose 6-phosphate metabolic process [PMID 8119301]
- PGM2 acts in glucose 1-phosphate metabolic process [PMID 10681519]
- PGM2 acts in intracellular calcium ion homeostasis [PMID 15252028]
- PGM2 acts in trehalose biosynthetic process [PMID 9252577]
- PGM2 has phosphoglucomutase activity [PMID 2138705]
Other statements:
- PGM2 (located in cytoplasm) [PMID 8385141]